Enzyme: helper-component proteinase
EC 3.4.22.45
Class: Hydrolases > Acting on peptide bonds (peptidases) > Cysteine endopeptidases
Also called: HC-Pro

[Reaction]
Hydrolyses a Gly!Gly bond at its own C-terminus, commonly in the sequence -Tyr-Xaa-Val-Gly!Gly, in the processing of the potyviral polyprotein

[Comment]
Known from many potyviruses. The helper component-proteinase of the tobacco etch virus is a multifunctional protein with several known activities: the N-terminal region is required for aphid transmission and efficient genome amplification, the central region is required for long-distance movement in plants, and the C-terminal domain has cysteine endopeptidase activity. Type example of peptidase family C6.

[History]
EC 3.4.22.45 created 2001

[References]
Kasschau KD and Carrington JC. Requirement for HC-Pro processing during genome amplification of tobacco etch potyvirus. Virology 209:268-73 (1995) PMID:7747479
Verchot J. Potyvirus helper component proteinase. In: Barrett AJ, Rawlings ND, Woessner JF (eds). Handbook of Proteolytic Enzymes. London: Handbook of Proteolytic Enzymes; 1998. p. 677-679.
